Complex: PLEKHM2-KIF5B complex
Species: Homo sapiens
Database: CORUM
Description: During Salmonella typhimurium infection SKIP acts as an essential mediator of SifA (a S. thyphimurium protein, required for the formation of Salmonella-induced filaments). A dynamic process of kinesin recruitment in Salmonella-infected cells is mediated by the secretion of unidentified SPI-2 TTSS effectors and is down-regulated by the SifA-mediated recruitment of SKIP on membranes. The authors suggest that S. typhimurium is able to fine-tune the SCV-associated kinesin motor activity by regulating the secretion of its own effector proteins.
Synonyms: SKIP-kinesin complex
Functions: cell motility
Cell line: HeLa cells
Purification: pull down
Reference: PMID 15905402

Subunits (2):
- KIF5B (kinesin family member 5B): Kinesin-1 heavy chain
- PLEKHM2 (pleckstrin homology and RUN domain containing M2): Pleckstrin homology domain-containing family M member 2
